Ethanolamine degradation in Salmonella typhi

Class: Amine and polyamine degradation

Member: Ethanolamine ammonia-lyase small subunit, gene eutC (STY2694), UniProt Q8Z4U3, EC 4.3.1.7
  ethanolamine = acetaldehyde + NH4(+) [RHEA:15313]
  Cofactors: adenosylcob(III)alamin
  Location: Bacterial microcompartment
  Evidence for the pathway: by sequence model
Member: Ethanolamine utilization protein EutJ, gene eutJ (STY2699), UniProt P0A207
  Function: May protect ethanolamine ammonia-lyase (EAL, eutB-eutC) from inhibition, may function in assembling the bacterial microcompartment and/or in refolding EAL, suggesting it may have chaperone activity.
Member: Bacterial microcompartment shell protein EutL, gene eutL (STY2693), UniProt P0A1D0
  Location: Bacterial microcompartment
  Function: A component of the bacterial microcompartment (BMC) shell dedicated to ethanolamine degradation (By similarity). Forms a hexagonal trimer with 3 small channels and a large central pore that has been seen in both open and closed forms and is probably used for gated transport into and out of the BMC (By similarity). Ethanolamine-binding by the small channels has been hypothesized to stabilize the EutL central pore in a closed (non-transporting) state. An open pore is thought to be large enough to transport ATP and/or cobalamin (By similarity).
Member: Probable acetate kinase EutP, gene eutP (STY2705), UniProt P0A209, EC 2.7.2.1
  acetate + ATP <=> acetyl phosphate + ADP [RHEA:11352]
  Location: Bacterial microcompartment
  Function: A putative bidirectional acetate kinase that may drive flux through the ethanolamine degradation pathway under anoxic conditions found when this bacteria infects host intestine. It may generate ATP that can be used by other enzymes (EutA and EutT) in the eut pathway.
Member: Bacterial microcompartment shell protein EutS, gene eutS (STY2706), UniProt Q8Z4T3
  Location: Bacterial microcompartment
  Function: A component of the bacterial microcompartment (BMC) shell dedicated to ethanolamine degradation. Its unusual hexameric shape may help form the BMC shell (By similarity). Targets at least 2 proteins (EutC and EutE) to the interior of the BMC (By similarity). Proteins such as EutS containing circularly permuted BMC domains may play a key role in conferring heterogeneity and flexibility in this BMC (Probable).
